EC 2.4.1.315: diglucosyl diacylglycerol synthase (1,6-linking)

Reaction catalysed:
- a 1,2-diacyl-3-O-(beta-D-glucopyranosyl)-sn-glycerol + UDP-alpha-D-glucose = a 1,2-diacyl-3-O-(beta-D-Glc-(1->6)-beta-D-Glc)-sn-glycerol + UDP + H(+)
- a 1,2-diacyl-3-O-(beta-D-Glc-(1->6)-beta-D-Glc)-sn-glycerol + UDP-alpha-D-glucose = a 1,2-diacyl-3-O-(beta-D-Glc-(1->6)-beta-D-Glc-(1->6)-beta-D-Glc)-sn-glycerol + UDP + H(+)
Other names: DGlcDAG synthase; MGlcDAG (1->6) glucosyltransferase; monoglucosyl diacylglycerol (1->6) glucosyltransferase
Comments:
- The enzyme is found in several bacterial species.
- The enzyme from Bacillus subtilis is specific for glucose.
- The enzyme from Mycoplasma genitalium can incoporate galactose with similar efficiency, but forms mainly 1,2-diacyl-diglucopyranosyl-sn-glycerol in vivo.
- The enzyme from Staphylococcus aureus can also form glucosyl-glycero-3-phospho-(1'-sn-glycerol).
Class: Transferases (EC 2.-.-.-) > Glycosyltransferases (EC 2.4.-.-) > Hexosyltransferases (EC 2.4.1.-)
Rhea reactions: a 1,2-diacyl-3-O-(beta-D-Glc-(1->6)-beta-D-Glc)-sn-glycerol + UDP-alpha-D-glucose = a 1,2-diacyl-3-O-(beta-D-Glc-(1->6)-beta-D-Glc-(1->6)-beta-D-Glc)-sn-glycerol + UDP + H(+) (RHEA:39027); a 1,2-diacyl-3-O-(beta-D-glucopyranosyl)-sn-glycerol + UDP-alpha-D-glucose = a 1,2-diacyl-3-O-(beta-D-Glc-(1->6)-beta-D-Glc)-sn-glycerol + UDP + H(+) (RHEA:39031)
Pathways recorded on its proteins:
- Glycolipid metabolism; diglucosyl-diacylglycerol biosynthesis (38)

Swiss-Prot proteins (38 in 38 organisms):
- Bacillus anthracis: ugtP (Q81YW9)
- Bacillus anthracis (strain A0248): ugtP (C3PCX2)
- Bacillus anthracis (strain CDC 684 / NRRL 3495): ugtP (C3LHC1)
- Bacillus cereus (strain 03BB102): ugtP (C1EWE6)
- Bacillus cereus (strain AH187): ugtP (B7HU46)
- Bacillus cereus (strain AH820): ugtP (B7JNE4)
- Bacillus cereus (strain ATCC 10987 / NRS 248): ugtP (Q73DZ5)
- Bacillus cereus (strain ATCC 14579 / DSM 31 / CCUG 7414 / JCM 2152 / NBRC 15305 / NCIMB 9373 / NCTC 2599 / NRRL B-3711): ugtP (Q81IA1)
- Bacillus cereus (strain B4264): ugtP (B7H9Q4)
- Bacillus cereus (strain G9842): ugtP (B7IW03)
- Bacillus cereus (strain Q1): ugtP (B9J2U2)
- Bacillus cereus (strain ZK / E33L): ugtP (Q63GD0)
- Bacillus cytotoxicus (strain DSM 22905 / CIP 110041 / 391-98 / NVH 391-98): ugtP (A7GKY0)
- Bacillus licheniformis (strain ATCC 14580 / DSM 13 / JCM 2505 / CCUG 7422 / NBRC 12200 / NCIMB 9375 / NCTC 10341 / NRRL NRS-1264 / Gibson 46): ugtP (Q65IA4)
- Bacillus mycoides (strain KBAB4) (Bacillus weihenstephanensis): ugtP (A9VSQ8)
- Bacillus pumilus (strain SAFR-032): ugtP (A8FED1)
- Bacillus subtilis (strain 168): ugtP (P54166)
- Bacillus thuringiensis (strain Al Hakam): ugtP (A0R9F0)
- Bacillus thuringiensis subsp. konkukian (strain 97-27): ugtP (Q6HNU4)
- Staphylococcus aureus (strain COL): ugtP (Q5HH69)
- Staphylococcus aureus (strain JH1): ugtP (A6U0C2)
- Staphylococcus aureus (strain JH9): ugtP (A5IRJ3)
- Staphylococcus aureus (strain MRSA252): ugtP (Q6GI67)
- Staphylococcus aureus (strain MSSA476): ugtP (Q6GAR0)
- Staphylococcus aureus (strain MW2): ugtP (Q8NXC3)
- Staphylococcus aureus (strain Mu3 / ATCC 700698): ugtP (A7X0P5)
- Staphylococcus aureus (strain Mu50 / ATCC 700699): ugtP (Q99V75)
- Staphylococcus aureus (strain N315): ugtP (Q7A6D2)
- Staphylococcus aureus (strain NCTC 8325 / PS 47): ugtP (Q2FZP7)
- Staphylococcus aureus (strain Newman): ugtP (A6QFM7)
- Staphylococcus aureus (strain USA300 / TCH1516): ugtP (A8Z0C1)
- Staphylococcus aureus (strain USA300): ugtP (Q2FI60)
- Staphylococcus aureus (strain bovine RF122 / ET3-1): ugtP (Q2YWW6)
- Staphylococcus carnosus (strain TM300): ugtP (B9DQ98)
- Staphylococcus epidermidis (strain ATCC 12228 / FDA PCI 1200): ugtP (Q8CPR3)
- Staphylococcus epidermidis (strain ATCC 35984 / DSM 28319 / BCRC 17069 / CCUG 31568 / BM 3577 / RP62A): ugtP (Q5HQE7)
- Staphylococcus haemolyticus (strain JCSC1435): ugtP (Q4L524)
- Staphylococcus saprophyticus subsp. saprophyticus (strain ATCC 15305 / DSM 20229 / NCIMB 8711 / NCTC 7292 / S-41): ugtP (Q49WE6)
